Organism: Homo sapiens
Category: Drug Action

## Compounds and other labels in the diagram
Paricalcitol

Pathway: Paricalcitol Drug Metabolism Action Pathway (PW145011)